SynGO synapse annotation of Nrxn1
Organism: Mus musculus
Type: Gene Ontology causal activity model
Rationale: Fig.2: "Neurexin Clusters GABA and NMDA Glutamate Receptors" Fig.3: "Neurexin Clusters Neuroligins but Not Dystroglycan" Fig.4: "Purified Neurexin Coclusters Neuroligins with Postsynaptic Proteins". Experimental description: - "Hippocampal neuron cultures were prepared from E18 rat embryos..." - Overexpressed Nrxn1; neurexin-1 beta is of mouse species: "The expression vector for soluble neurexin-1β-Fc containing aa 1-262 of mouse neurexin-1β was received from P. Scheiffele (Columbia University; Scheiffele et al., 2000)."
Gene products: Nrxn1

Annotated activities:
1. activity of Nrxn1 [cell-based assay, confocal microscopy, over expression analysis: PMID 15620359]
   part of: regulation of postsynaptic specialization assembly (occurs in GABA-ergic synapse (part of hippocampal formation)) [PMID 15620359]
2. activity of Nrxn1 [cell-based assay, confocal microscopy, over expression analysis: PMID 15620359]
   part of: regulation of postsynaptic specialization assembly (occurs in glutamatergic synapse (part of hippocampal formation)) [PMID 15620359]